Organism: Mus musculus

Ligands in cell-cell communication lists:
1. Gnas (Protein ALEX): listed by Baccin 2020, Cain 2020, CellTalkDB, LIANA mouse consensus, OmniPath ligrecextra, Skelly 2018; secreted ligand; curators' verdict: not expressed; PMID 11916537, 37327704, 35714614
2. Tph1 (Tryptophan 5-hydroxylase 1): listed by Cain 2020, LIANA mouse consensus, NicheNet v1, OmniPath ligrecextra; stimulation; PMID 32196115, 10953292
3. 5-HT-DOPA (made or released through Ddc): listed by CellChatDB v2; SerotoninDopamin signalling; non-protein signaling
4. 5HT (made or released through Tph1+Tph2+Ddc+Slc18a1+Slc18a2): listed by NeuronChatDB; Neurotransmitter
5. Adcyap1 (Pituitary adenylate cyclase-activating polypeptide): listed by NicheNet v1; predicted
6. Adm (Pro-adrenomedullin): listed by NicheNet v1; predicted
7. Adm2 (Protein ADM2): listed by NicheNet v1; predicted
8. Avp (Vasopressin-neurophysin 2-copeptin): listed by NicheNet v1; predicted
9. Calca (Calcitonin gene-related peptide 1): listed by NicheNet v1; predicted
10. Calcb (Calcitonin gene-related peptide 2): listed by NicheNet v1; predicted
11. Cga (Glycoprotein hormones alpha chain): listed by NicheNet v1; predicted
12. Crh (Corticotropin-releasing hormone): listed by NicheNet v1; predicted
13. Fshb (Follitropin subunit beta): listed by NicheNet v1; predicted
14. Gcg (Pro-glucagon): listed by NicheNet v1; predicted
15. Ghrh (Somatoliberin): listed by NicheNet v1; predicted
16. Gip (Gastric inhibitory polypeptide): listed by NicheNet v1; predicted
17. Iapp (Islet amyloid polypeptide): listed by NicheNet v1; predicted
18. Insl3 (Insulin-like 3): listed by NicheNet v1; predicted
19. Lhb (Lutropin subunit beta): listed by NicheNet v1; predicted
20. Nps (Neuropeptide S): listed by NicheNet v1; predicted
21. Pomc (Pro-opiomelanocortin): listed by NicheNet v1; predicted
22. Pth (Parathyroid hormone): listed by NicheNet v1; predicted
23. Pth2 (Tuberoinfundibular peptide of 39 residues): listed by NicheNet v1; predicted
24. Pthlh (Parathyroid hormone-related protein): listed by NicheNet v1; predicted
25. Rln1 (Prorelaxin 1): listed by NicheNet v1; predicted
26. Rln3 (Relaxin-3): listed by NicheNet v1; predicted
27. Sct (Secretin): listed by NicheNet v1; predicted
28. Serotonin: listed by MEBOCOST; metabolite receptor; PMID 18256283
29. Snx14 (Sorting nexin-14): listed by LIANA mouse consensus
30. Tph1+Slc18a1: listed by CellChatDB v2; 5-HT signalling; non-protein signaling; PMID 23328530
31. Tph1+Slc18a2: listed by CellChatDB v2; 5-HT signalling; non-protein signaling; PMID 23328530
32. Tph1+Slc6a4: listed by CellChatDB v2; 5-HT signalling; non-protein signaling; PMID 23328530
33. Tph2+Slc18a1: listed by CellChatDB v2; 5-HT signalling; non-protein signaling; PMID 23328530
34. Tph2+Slc18a2: listed by CellChatDB v2; 5-HT signalling; non-protein signaling; PMID 23328530
35. Tph2+Slc6a4: listed by CellChatDB v2; 5-HT signalling; non-protein signaling; PMID 23328530
36. Tshb (Thyrotropin subunit beta): listed by NicheNet v1; predicted
37. Vip (VIP peptides): listed by NicheNet v1; predicted

Receptor: Htr6
Protein name: 5-hydroxytryptamine receptor 6